Organism: Yersinia pseudotuberculosis serotype IB (strain PB1/+)

Sub-pathway: N-acetyl-alpha-D-glucosamine 1-phosphate from alpha-D-glucosamine 6-phosphate (route II)
Step 2 of 2: Bifunctional protein GlmU, gene glmU (YPTS_4182), UniProt B2K849, EC 2.7.7.23, 2.3.1.157
  alpha-D-glucosamine 1-phosphate + acetyl-CoA = N-acetyl-alpha-D-glucosamine 1-phosphate + CoA + H(+) [RHEA:13725]
  N-acetyl-alpha-D-glucosamine 1-phosphate + UTP + H(+) = UDP-N-acetyl-alpha-D-glucosamine + diphosphate [RHEA:13509]
  Cofactors: Mg(2+)
  Location: Cytoplasm
  Evidence for the pathway: by sequence model

Sub-pathway: UDP-N-acetyl-alpha-D-glucosamine from N-acetyl-alpha-D-glucosamine 1-phosphate
Step 1 of 1: Bifunctional protein GlmU, gene glmU (YPTS_4182), UniProt B2K849, EC 2.7.7.23, 2.3.1.157
  alpha-D-glucosamine 1-phosphate + acetyl-CoA = N-acetyl-alpha-D-glucosamine 1-phosphate + CoA + H(+) [RHEA:13725]
  N-acetyl-alpha-D-glucosamine 1-phosphate + UTP + H(+) = UDP-N-acetyl-alpha-D-glucosamine + diphosphate [RHEA:13509]
  Cofactors: Mg(2+)
  Location: Cytoplasm
  Evidence for the pathway: by sequence model

Pathway: UDP-N-acetyl-alpha-D-glucosamine biosynthesis (nucleotide-sugar biosynthesis) in Yersinia pseudotuberculosis serotype IB (strain PB1/+).
